Regulon: NifA-1 regulon
Species: Desulfomicrobium baculatum DSM 4028
Database: RegPrecise 3
Biological process: Nitrogen assimilation
Regulator family: Fis
Regulator locus tag: Dbac_1505
Regulog: NifA-1 - Desulfovibrionales
Regulator type: Transcription factor
Size: 12 genes in 6 operons
Method: comparative genomics reconstruction; positions are relative to the first gene's start codon

Regulated operons:
Operon glnA
  Site: TTTCCAATTTTGCAAA at -89 (score 4.6)
  glnA (Dbac_2819): Glutamine synthetase type I (EC 6.3.1.2)
Operon amtB2-glnB2
  Sites: CTTCCAAAATTGAAAA at -284 (score 4.5); TATACATAAATGTTAA at -176 (score 4.7); TTAACAACTTTGGCAC at -64 (score 3.7)
  amtB2 (Dbac_3049): Ammonium transporter
  glnB2 (Dbac_3050): Nitrogen regulatory protein P-II
Operon glnN
  Sites: TTGACATTTATGTGCA at -328 (score 4); TTTGCAAATTTGTAAT at -208 (score 4.6); ATTTCAAAAATGTAAT at -155 (score 4.5)
  glnN (Dbac_1496): Glutamine synthetase type III, GlnN (EC 6.3.1.2)
Operon Dbac_1372-Dbac_1371-Dbac_1370
  Sites: TCTACATTTTTGTCAT at -117 (score 4.4); ATGACATTTCTGTCAT at -75 (score 4.3)
  Dbac_1372: putative glutamate synthase, large subunit (domain 1)
  Dbac_1371: glutamate synthase, iron-sulfur cluster-binding subunit, putative
  Dbac_1370: glutamate synthase alpha subunit domain protein
Operon amtB-glnB-glnD
  Site: TTTTCAATTTTGGAAG at -387 (score 4.5)
  amtB (Dbac_3048): Ammonium transporter
  glnB (Dbac_3047): Nitrogen regulatory protein P-II
  glnD (Dbac_3046): UTP-GlnB uridylyltransferase, GlnD
Operon Dbac_1504-nifA-1
  Site: TTTACAATAATGGCAA at -38 (score 5.1)
  Dbac_1504: hypothetical protein
  nifA-1 (Dbac_1505): transcriptional regulator, NifA subfamily, Fis Family
